NrtR regulon
Pseudomonas mendocina ymp, RegPrecise 3

Biological process: NAD biosynthesis
Effector: Adenosine diphosphate ribose
Regulator family: NrtR
Regulator locus tag: Pmen_1413
Regulog: NrtR - Pseudomonadaceae
Regulator type: Transcription factor
Regulation mode: repressor
Size: 4 genes in 2 operons
Method: comparative genomics reconstruction; positions are relative to the first gene's start codon

Regulated operons:
- pncA-pncB-nadE. Site: ATATTTCATCAGATGAAATAT at -52 (score 5.3). Genes: pncA (Pmen_1412): Nicotinamidase (EC 3.5.1.19); pncB (Pmen_1411): Nicotinate phosphoribosyltransferase (EC 2.4.2.11); nadE (Pmen_1410): NAD synthetase (EC 6.3.1.5).
- nrtR. Site: ATATTTCATCTGATGAAATAT at -109 (score 5.3). Genes: nrtR (Pmen_1413): Nudix-related transcriptional regulator NrtR.
